MNXR123651: reaction in the MetaNetX namespace

Reaction: CMP + H(+) + monomethylphosphatidylethanolamine 36:2 = CDP-N-methylethanolamine + a 1,2-diacyl-sn-glycerol
Mass and charge balanced.
Compounds:
- CMP (MNXM1103302; chebi:60377), C9H12N3O8P, charge -2, SMILES NC1=NC(=O)N([C@@H]2O[C@H](COP(=O)([O-])[O-])[C@@H](O)[C@H]2O)C=C1
- H(+) (MNXM1; mnx:PROTON), H, charge 1, SMILES [H+]
- monomethylphosphatidylethanolamine 36:2 (MNXM741385; chebi:134488), C8H14NO8P*2, charge 0, SMILES [*]C(=O)OC[C@H](COP(=O)(O)OCCNC)OC([*])=O
- CDP-N-methylethanolamine (MNXM3941; chebi:57547), C12H21N4O11P2, charge -1, SMILES C[NH2+]CCOP(=O)([O-])OP(=O)([O-])OC[C@H]1O[C@@H](N2C=CC(N)=NC2=O)[C@H](O)[C@@H]1O
- a 1,2-diacyl-sn-glycerol (MNXM738562; metacycM:DIACYLGLYCEROL), C5H6O5*2, charge 0, SMILES [*]C(=O)OC[C@H](CO)OC([*])=O
EC numbers: 2.7.8

The same reaction in each source database:
- MetaCyc RXN4FS-1: CDP-N-methylethanolamine + a 1,2-diacyl-sn-glycerol => a phosphatidyl-N-methylethanolamine + CMP + H+
